Reaction: S-acylglutathione hydrolase
KEGG reaction R00547

Equation
S-Acylglutathione + H2O <=> Carboxylate + Glutathione

Compounds
* H2O (C00001, H2O)
* Glutathione (C00051, C10H17N3O6S)
* Carboxylate (C00060, CO2R)
* S-Acylglutathione (C02589, C11H16N3O7SR)

Substrate-product pairs
* Glutathione / S-Acylglutathione (RC00004)
* Carboxylate / S-Acylglutathione (RC00281)

Enzymes
* glutathione thiolesterase (EC 3.1.2.7)

Cross-references
* RHEA: 22711
